Equation: 4-nitrotoluene + NADH + O2 = 4-methylcatechol + nitrite + NAD(+)
Left side:
- 4-nitrotoluene: CHEBI:35227; formula C7H7NO2, charge 0; SMILES Cc1ccc([N+](=O)[O-])cc1
- NADH [NADH(2−)]: CHEBI:57945; formula C21H27N7O14P2, charge -2; SMILES NC(=O)C1=CN([C@@H]2O[C@H](COP(=O)([O-])OP(=O)([O-])OC[C@H]3O[C@@H](n4cnc5c(N)ncnc54)[C@H](O)[C@@H]3O)[C@@H](O)[C@H]2O)C=CC1
- O2 [dioxygen]: CHEBI:15379; formula O2, charge 0; SMILES O=O
Right side:
- 4-methylcatechol: CHEBI:17254; formula C7H8O2, charge 0; SMILES Cc1ccc(O)c(O)c1
- nitrite: CHEBI:16301; formula NO2, charge -1; SMILES O=N[O-]
- NAD(+) [NAD(1−)]: CHEBI:57540; formula C21H26N7O14P2, charge -1; SMILES NC(=O)c1ccc[n+]([C@@H]2O[C@H](COP(=O)([O-])OP(=O)([O-])OC[C@H]3O[C@@H](n4cnc5c(N)ncnc54)[C@H](O)[C@@H]3O)[C@@H](O)[C@H]2O)c1
Reaction SMILES (left to right): CC1=CC=C([N+](=O)[O-])C=C1.NC(=O)C1=CN([C@@H]2O[C@H](COP(=O)([O-])OP(=O)([O-])OC[C@H]3O[C@@H](N4C=NC5=C4N=CN=C5N)[C@H](O)[C@@H]3O)[C@@H](O)[C@H]2O)C=CC1.O=O>>CC1=CC(O)=C(O)C=C1.O=N[O-].NC(=O)C1=CC=C[N+]([C@@H]2O[C@H](COP(=O)([O-])OP(=O)([O-])OC[C@H]3O[C@@H](N4C=NC5=C4N=CN=C5N)[C@H](O)[C@@H]3O)[C@@H](O)[C@H]2O)=C1
Status: approved, chemically balanced.

Literature: PMID:11823201

Enzyme classification: EC 1.14.12.23, nitroarene dioxygenase
Cross-references: MetaCyc RXN-16798
Rhea entry RHEA:57796.
